Type: synthetic organic

Targets:
1. NOP receptor [OPRL1] (agonist, full agonist; pEC50 9.4; human; PMID 19125610)
2. NOP receptor [OPRL1] (agonist, full agonist, selective; pKi 10.1; human; PMID 19125610)

Ligand: MCOPPB